Reaction: ATP:pyridoxal 5'-phosphotransferase
KEGG reaction R02493

## Equation
ATP + Pyridoxamine <=> ADP + Pyridoxamine phosphate

## Compounds
* ATP (C00002, C10H16N5O13P3)
* ADP (C00008, C10H15N5O10P2)
* Pyridoxamine (C00534, C8H12N2O2)
* Pyridoxamine phosphate (C00647, C8H13N2O5P)

## Substrate-product pairs
* ATP / ADP (RC00002)
* Pyridoxamine / Pyridoxamine phosphate (RC00017)

## Pathways
* Vitamin B6 metabolism (map00750)
* Metabolic pathways (map01100)

## Enzymes
* pyridoxal kinase (EC 2.7.1.35)

## Orthologs
* pyridoxine kinase (pdxK, pdxY, K00868): human PDXK; budding yeast BUD16, BUD17; Arabidopsis SOS4; E. coli pdxY, pdxK

## Cross-references
* RHEA: 25107
